MNXR195536: Octaprenyl-hydroxybenzoate decarboxylase

Reaction: 2-Octaprenylphenol + CO2 = 3-Octaprenyl-4-hydroxybenzoate + H(+)
Mass and charge balanced.
EC numbers: 4.1.1.98 (4-hydroxy-3-polyprenylbenzoate decarboxylase)

The same reaction in each source database:
- BiGG OPHBDC (Octaprenyl-hydroxybenzoate decarboxylase): 2-Octaprenylphenol + CO2 CO2 = 3-Octaprenyl-4-hydroxybenzoate + H+
- BiGG OPHBDCm (Octaprenyl-hydroxybenzoate decarboxylase(mitochondrial)): CO2 CO2 + 2-Octaprenylphenol = H+ + 3-Octaprenyl-4-hydroxybenzoate
- VMH OPHBDC: h + 3-Octaprenyl-4-hydroxybenzoate => Carbon dioxide + 2-Octaprenylphenol
